furaneol and mesifurane biosynthesis

Source: MetaCyc pathway diagram

Processes:
1. β-D-fructose 1,6-bisphosphate => phosphate + 1-deoxy-2,3-hexodiulose-6-phosphate
2. 1-deoxy-2,3-hexodiulose-6-phosphate => phosphate + H2O + 4-hydroxy-5-methyl-2-methylene-3(2H)-furanone
3. 4-hydroxy-5-methyl-2-methylene-3(2H)-furanone + H+ + NAD(P)H => NAD(P)+ + furaneol
4. furaneol => furaneol (enol form)
5. furaneol (enol form) + SAM => H+ + mesifurane (enol form) + SAH
   catalysed by: furaneol O-methyltransferase
6. mesifurane (enol form) => mesifurane
7. UDP-α-D-glucose + furaneol => furaneol glucopyranoside + H+ + UDP
   catalysed by: LOC101295404; furaneol glucosyltransferase
8. furaneol glucopyranoside + malonyl-CoA => coenzyme A + malonyl-furaneol glucopyranoside

Identifier: PWY-5975
